Adenylyl-[L-glutamate:ammonia ligase (ADP-forming)] (cpd11841) in ModelSEED biochemistry

formula C20H21N7O9PR2, charge -1, mass 536.0; SMILES *NC(=O)[C@H](Cc1ccc(OP(=O)([O-])OC[C@H]2O[C@@H](n3cnc4c(N)ncnc43)[C@H](O)[C@@H]2O)cc1)NC(*)=O

Synonyms: [L-Glutamate:ammonia ligase (ADP-forming)] inactive form

KEGG C01299

Formed in:
- ATP + [L-Glutamate:ammonia ligase (ADP-forming)] <=> PPi + Adenylyl-[L-glutamate:ammonia ligase (ADP-forming)] (rxn06390, EC 2.7.7.42)
Consumed in:
- H2O + Adenylyl-[L-glutamate:ammonia ligase (ADP-forming)] <=> AMP + H+ + [L-Glutamate:ammonia ligase (ADP-forming)] (rxn06391, EC 3.1.4.15)